Equation: cytidine(4) in tRNA(Gly)(GCC) + S-adenosyl-L-methionine = 2'-O-methylcytidine(4) in tRNA(Gly)(GCC) + S-adenosyl-L-homocysteine + H(+)
Left side:
- cytidine(4) in tRNA(Gly)(GCC): GENERIC:10399; reactive part CMP residue (CHEBI:82748, position 4)
- S-adenosyl-L-methionine [S-adenosyl-L-methionine zwitterion]: CHEBI:59789; formula C15H23N6O5S, charge 1; SMILES C[S+](CC[C@H]([NH3+])C(=O)[O-])C[C@H]1O[C@@H](n2cnc3c(N)ncnc32)[C@H](O)[C@@H]1O
Right side:
- 2'-O-methylcytidine(4) in tRNA(Gly)(GCC): GENERIC:10400; reactive part 2'-O-methylcytidine 5'-phosphate residue (CHEBI:74495, position 4)
- S-adenosyl-L-homocysteine [S-adenosyl-L-homocysteine zwitterion]: CHEBI:57856; formula C14H20N6O5S, charge 0; SMILES Nc1ncnc2c1ncn2[C@@H]1O[C@H](CSCC[C@H]([NH3+])C(=O)[O-])[C@@H](O)[C@H]1O
- H(+) [hydron]: CHEBI:15378; formula H, charge 1; SMILES [H+]
Reaction SMILES (left to right): *O[C@H]1[C@@H](O)[C@H](N2C=CC(N)=NC2=O)O[C@@H]1COP(*)(=O)[O-].C[S+](CC[C@H]([NH3+])C(=O)[O-])C[C@H]1O[C@@H](N2C=NC3=C2N=CN=C3N)[C@H](O)[C@@H]1O>>*O[C@H]1[C@@H](OC)[C@H](N2C=CC(N)=NC2=O)O[C@@H]1COP(*)(=O)[O-].NC1=NC=NC2=C1N=CN2[C@@H]1O[C@H](CSCC[C@H]([NH3+])C(=O)[O-])[C@@H](O)[C@H]1O.[H+]
Status: approved, chemically balanced.

Enzymes curated in Swiss-Prot (12 proteins, 12 organisms):
- Saccharomyces cerevisiae (strain ATCC 204508 / S288c) (Baker's yeast): TRM13 (Q12383; experimental; PMID:17242307)
- Debaryomyces hansenii (strain ATCC 36239 / CBS 767 / BCRC 21394 / JCM 1990 / NBRC 0083 / IGC 2968) (Yeast) (Torulaspora hansenii): TRM13 (Q6BP10; by similarity)
- Dictyostelium discoideum (Social amoeba): trm13 (Q54BD5; by similarity)
- Eremothecium gossypii (strain ATCC 10895 / CBS 109.51 / FGSC 9923 / NRRL Y-1056) (Yeast) (Ashbya gossypii): TRM13 (Q75AT3; by similarity)
- Homo sapiens (Human): TRMT13 (Q9NUP7; by similarity)
- Kluyveromyces lactis (strain ATCC 8585 / CBS 2359 / DSM 70799 / NBRC 1267 / NRRL Y-1140 / WM37) (Yeast) (Candida sphaerica): TRM13 (Q6CP50; by similarity)
- Mus musculus (Mouse): Trmt13 (Q8BYH3; by similarity)
- Oryza sativa subsp. japonica (Rice): TRM13 (Q10B19; curator inference; PMID:28369540)
- Scheffersomyces stipitis (strain ATCC 58785 / CBS 6054 / NBRC 10063 / NRRL Y-11545) (Yeast) (Pichia stipitis): TRM13 (A3LXS6; by similarity)
- Schizosaccharomyces pombe (strain 972 / ATCC 24843) (Fission yeast): trm13 (Q9UTH1; by similarity)
- Vanderwaltozyma polyspora (strain ATCC 22028 / DSM 70294 / BCRC 21397 / CBS 2163 / NBRC 10782 / NRRL Y-8283 / UCD 57-17) (Kluyveromyces polysporus): TRM13 (A7TSF4; by similarity)
- Yarrowia lipolytica (strain CLIB 122 / E 150) (Yeast) (Candida lipolytica): TRM13 (Q6C4F8; by similarity)

Literature: PMID:17242307

Enzyme classification: EC 2.1.1.225, tRNA:m(4)X modification enzyme
Gene Ontology function: GO:0140386 tRNA (cytidine(4)/adenine(4)-2'-O-ribose)-methyltransferase activity
Cross-references: MetaCyc RXN-12478
Rhea entry RHEA:43192.
